15-epi-lipoxin biosynthesis (MetaCyc pathway; reactions matched in BKMS-react)

- arachidonate 5-lipoxygenase (EC 1.13.11.34) [Homo sapiens ALOX5; Mus musculus Alox5]: 15(R)-HETE + dioxygen = (5S,6E,8Z,11Z,13E,15R)-5-hydroperoxy-15-hydroxyicosa-6,8,11,13-tetraenoate
   note: natural substrates
   ids: MetaCyc RXN-20580
-  (EC 1.14.99): arachidonate + dioxygen + reduced two electron carrier = 15(R)-HETE + H2O + oxidized electron carrier
   note: natural substrates, generic
   ids: MetaCyc RXN66-487
- arachidonate 5-lipoxygenase (EC 1.13.11.34) [Homo sapiens ALOX5; Mus musculus Alox5]: (5S,6E,8Z,11Z,13E,15R)-5-hydroperoxy-15-hydroxyicosa-6,8,11,13-tetraenoate = (7E,9E,11Z,13E,15R)-(5S,6S)-5,6-epoxyicosa-15-hydroxy-7,9,11,13-tetraenoate + H2O
   note: natural substrates
   ids: MetaCyc RXN-20581
- no enzyme assigned: (7E,9E,11Z,13E,15R)-(5S,6S)-5,6-epoxyicosa-15-hydroxy-7,9,11,13-tetraenoate + H2O = 15 epi-lipoxin A4
   note: natural substrates
   ids: MetaCyc RXN66-488
- no enzyme assigned: (7E,9E,11Z,13E,15R)-(5S,6S)-5,6-epoxyicosa-15-hydroxy-7,9,11,13-tetraenoate + H2O = 15 epi-lipoxin B4
   note: natural substrates
   ids: MetaCyc RXN66-489
Gene names in square brackets are Swiss-Prot proteins with that EC number.